Cysteine and methionine metabolism; rn01230 Biosynthesis of amino acids in Acinetobacter baumannii ATCC 19606 = CIP 70.34 = JCM 6841
Subsystem of Curated model of A. baumannii ATCC 19606 (BioModels MODEL2406250008), a genome-scale metabolic model of Acinetobacter baumannii ATCC 19606 = CIP 70.34 = JCM 6841. It holds 1 reaction and 2 genes.

1. O3-acetyl-L-serine acetate-lyase (adding hydrogen sulfide) (R03132), EC 2.5.1.47
   O-Acetyl-L-serine + Thiosulfate -> S-Sulfo-L-cysteine + Acetate  (cytoplasm)
   Genes: PROKKA_00566 or PROKKA_00932